A KEGG ortholog group

## Functional classification
- KEGG Orthology (KO) > Brite Hierarchies > Protein families: signaling and cellular processes > Cytokines and neuropeptides
- Cytokines and neuropeptides > Neuropeptides > Unclassified

The ortholog described above: pro-corazonin
KEGG ortholog K28243
Symbol: CRZ

## Genes in model organisms
- Drosophila melanogaster (fruit fly): Crz

## Cross-references
- GO: 0005184 0071858

## References
- Choi YJ et al. Comparative analysis of Corazonin-encoding genes (Crz's) in Drosophila species and functional insights into Crz-expressing neurons. J Comp Neurol 482:372-85 (2005) PMID:15669053
